# Fructoselysine 6-phosphate
KEGG compound C16489

## Properties
- Formula: C12H25N2O10P
- Exact mass: 388.1247
- Mol weight: 388.31

## Reactions
- Fructoselysine + ATP <=> Fructoselysine 6-phosphate + ADP (R08124, EC 2.7.1.218)
- Fructoselysine 6-phosphate + H2O <=> L-Lysine + D-Glucose 6-phosphate (R08125, EC 3.5.-.-)

## Pathways
- Phosphotransferase system (PTS) (map02060)

## Cross-references
- PubChem: 47205785
- NIKKAJI: J2.802.739G
